fisetin
organism not stated, Comparative Toxicogenomics Database, MeSH C017875

Fisetin binds to protein:
- AR (PMID 18922931)

Fisetin results in decreased expression of:
- CD40LG (PMID 16343431)

Fisetin results in decreased activity of protein:
- NFATC2 (PMID 16343431)
